Phykpl (MGI:MGI:1920197)
GO-CAM causal activity model. Organism: Mus musculus.

Annotated activities:
- Phykpl has no recorded biological process [no data found: GO_REF:0000015]
Other statements:
- Phykpl (located in mitochondrion) [high throughput direct assay: PMID 18614015]